MNXR150717: geranyl diphosphate diphosphate lyase [(Z)-beta-ocimene-forming]

Reaction: (2E)-geranyl diphosphate = diphosphate + (Z)-beta-ocimene
Mass and charge balanced.
Compounds:
- (2E)-geranyl diphosphate (MNXM100; chebi:58057), C10H17O7P2, charge -3, SMILES CC(C)=CCC/C(C)=C/COP(=O)([O-])OP(=O)([O-])[O-]
- diphosphate (MNXM11; chebi:33019), HO7P2, charge -3, SMILES [H]OP(=O)([O-])OP(=O)([O-])[O-]
- (Z)-beta-ocimene (MNXM733892; chebi:87574), C10H16, charge 0, SMILES C=C/C(C)=C\CC=C(C)C
EC numbers: 4.2.3; 4.2.3.-; 4.2.3.228 ((Z)-beta-ocimene synthase)

The same reaction in each source database:
- KEGG R13312 (geranyl diphosphate diphosphate lyase [(Z)-beta-ocimene-forming]): Geranyl diphosphate <=> (Z)-beta-Ocimene + Diphosphate
- MetaCyc RXN-5123: geranyl diphosphate => (Z)-beta-ocimene + diphosphate
- Rhea 68824: (2E)-geranyl diphosphate = (Z)-beta-ocimene + diphosphate
- ModelSEED rxn24054 (RXN-5123.c): Geranyldiphosphate = PPi + H+ + (Z)-beta-ocimene
